Organism: Homo sapiens
EC: 2.7.11.17
Location: Cell membrane; Cytoplasm; Golgi apparatus membrane; Peripheral membrane protein; Peripheral membrane protein
General function: Involved in protein kinase activity
Specific function: Calcium/calmodulin-dependent protein kinase belonging to a proposed calcium-triggered signaling cascade. In vitro phosphorylates transcription factor CREB1
Domains: Pkinase (PF00069)

Associated metabolites
Calcium; Adenosine triphosphate; ADP

Gene Ontology
Function: catalytic activity; protein serine/threonine kinase activity; protein kinase activity; atp binding; adenyl ribonucleotide binding; adenyl nucleotide binding; purine nucleoside binding; nucleoside binding; binding; kinase activity; transferase activity, transferring phosphorus-containing groups; transferase activity
Process: protein amino acid phosphorylation; phosphorus metabolic process; metabolic process; cellular metabolic process; phosphate metabolic process; phosphorylation

References
PMID 15489334, PMID 16710414, PMID 17344846, PMID 10645953, PMID 12637513

Protein: Calcium/calmodulin-dependent protein kinase type 1G (gene CAMK1G, UniProt Q96NX5, HMDBP01295, locus 1q32-q41); also called CLICK III, CaM kinase I gamma, CaM kinase IG, CaM-KI gamma, CaMK-like CREB kinase III, CaMKI gamma, CaMKIG